# References for The Mitochondrial Carrier (MC) Family (TC 2.A.29) (part 2 of 2)

Leroch, M., H.E. Neuhaus, S. Kirchberger, S. Zimmermann, M. Melzer, J. Gerhold, and J. Tjaden. (2008). Identification of a novel adenine nucleotide transporter in the endoplasmic reticulum of Arabidopsis. Plant Cell 20: 438-451.
Leroch, M., S. Kirchberger, I. Haferkamp, M. Wahl, H.E. Neuhaus, and J. Tjaden. (2005). Identification and characterization of a novel plastidic adenine nucleotide uniporter from Solanum tuberosum. J. Biol. Chem. 280(18):17992-18000.
Leung, A.W. and A.P. Halestrap. Recent progress in elucidating the molecular mechanism of the mitochondrial permeability transition pore. Biochim. Biophys. Acta. 1777: 946-952.
Lindhurst, M.J., G. Fiermonte, S. Song, E. Struys, F. De Leonardis, P.L. Schwartzberg, A. Chen, A. Castegna, N. Verhoeven, C.K. Mathews, F. Palmieri, and L.G. Biesecker. (2006). Knockout of Slc25a19 causes mitochondrial thiamine pyrophosphate depletion, embryonic lethality, CNS malformations, and anemia. Proc. Natl. Acad. Sci. USA 103: 15927-15932.
Linka, N. and C. Esser. (2012). Transport proteins regulate the flux of metabolites and cofactors across the membrane of plant peroxisomes. Front Plant Sci 3: 3.
Liu, A.R., Y.N. Liu, S.X. Shen, L.R. Yan, Z. Lv, H.X. Ding, A. Wang, Y. Yuan, and Q. Xu. (2022). Comprehensive Analysis and Validation of Solute Carrier Family 25 (SLC25) and Its Correlation with Immune Infiltration in Pan-Cancer. Biomed Res Int 2022: 4009354.
Liu, B., S. Zhao, X. Wu, X. Wang, Y. Nan, D. Wang, and Q. Chen. (2017). Identification and characterization of phosphate transporter genes in potato. J Biotechnol 264: 17-28.
Liu, P., J. Yang, Z.Y. Chen, P. Zhang, and G.J. Shi. (2017). Mitochondrial protein UCP1 mediates liver injury induced by LPS through EKR signaling pathway. Eur Rev Med Pharmacol Sci 21: 3674-3679.
Liu, Q. and J.C. Dunlap. (1996). Isolation and analysis of the arg-13 gene of Neurospora crassa. Genetics 143: 1163-1174.
Ma, C., S. Remani, J. Sun, R. Kotaria, J.A. Mayor, D.E. Walters, and R.S. Kaplan. (2007). Identification of the substrate binding sites within the yeast mitochondrial citrate transport protein. J. Biol. Chem. 282: 17210-17220.
Madeo, M., C. Carrisi, D. Iacopetta, L. Capobianco, A.R. Cappello, C. Bucci, F. Palmieri, G. Mazzeo, A. Montalto, and V. Dolce. (2009). Abundant expression and purification of biologically active mitochondrial citrate carrier in baculovirus-infected insect cells. J. Bioenerg. Biomembr. 41: 289-297.
Majd, H., M.S. King, A.C. Smith, and E.R.S. Kunji. (2018). Pathogenic mutations of the human mitochondrial citrate carrier SLC25A1 lead to impaired citrate export required for lipid, dolichol, ubiquinone and sterol synthesis. Biochim. Biophys. Acta. Bioenerg 1859: 1-7.
Mano, S., C. Nakamori, Y. Fukao, M. Araki, A. Matsuda, M. Kondo, and M. Nishimura. (2011). A defect of peroxisomal membrane protein 38 causes enlargement of peroxisomes. Plant Cell Physiol. 52: 2157-2172.
Marobbio C.M., A. Vozza, M. Harding, F. Bisaccia, F. Palmieri, J.E. Walker. (2002). Identification and reconstitution of the yeast mitochondrial transporter for thiamine pyrophosphate. EMBO J. 21: 5653-5661.
Marobbio C.M., M.A. Di Noia, F. Palmieri. (2006). Identification of a mitochondrial transporter for pyrimidine nucleotides in Saccharomyces cerevisiae: bacterial expression, reconstitution and functional characterization. Biochem J. 393: 441-446
Marobbio, C.M.T., G. Agrimi, F.M. Lasorsa, and F. Palmieri. (2003). Identification and functional reconstitution of yeast mitochondrial carrier for S-adenosylmethionine. EMBO J. 22: 5975-5982.
Mayor J.A., D. Kakhniashvili, D.A. Gremse, C. Campbell, R. Krämer, A. Schroers, R.S. Kaplan. (1997). Bacterial overexpression of putative yeast mitochondrial transport proteins. J. Bioenerg. Biomembr. 29: 541-547.
Mazurek, M.P., P.D. Prasad, E. Gopal, S.P. Fraser, L. Bolt, N. Rizaner, C.P. Palmer, C.S. Foster, F. Palmieri, V. Ganapathy, W. Stühmer, M.B. Djamgoz, and M.E. Mycielska. (2010). Molecular origin of plasma membrane citrate transporter in human prostate epithelial cells. EMBO Rep 11: 431-437.
Małecki, J., H.L.D.M. Willemen, R. Pinto, A.Y.Y. Ho, A. Moen, N. Eijkelkamp, and P.&.#.2.1.6.;. Falnes. (2019). Human FAM173A is a mitochondrial lysine-specific methyltransferase that targets adenine nucleotide translocase and affects mitochondrial respiration. J. Biol. Chem. [Epub: Ahead of Print]
Meixner, E., U. Goldmann, V. Sedlyarov, S. Scorzoni, M. Rebsamen, E. Girardi, and G. Superti-Furga. (2020). A substrate-based ontology for human solute carriers. Mol Syst Biol 16: e9652.
Miniero, D.V., M. Monné, M.A. Di Noia, L. Palmieri, and F. Palmieri. (2022). Evidence for Non-Essential Salt Bridges in the M-Gates of Mitochondrial Carrier Proteins. Int J Mol Sci 23:.
Monné, M. and F. Palmieri. (2014). Antiporters of the mitochondrial carrier family. Curr Top Membr 73: 289-320.
Monné, M., A. Cianciulli, M.A. Panaro, R. Calvello, A. De Grassi, L. Palmieri, V. Mitolo, and F. Palmieri. (2023). New Insights into the Evolution and Gene Structure of the Mitochondrial Carrier Family Unveiled by Analyzing the Frequent and Conserved Intron Positions. Mol Biol Evol 40:.
Monné, M., A.J. Robinson, C. Boes, M.E. Harbour, I.M. Fearnley, and E.R. Kunji. (2007). The mimivirus genome encodes a mitochondrial carrier that transports dATP and dTTP. J. Virol. 81: 3181-3186.
Monné, M., F. Palmieri, and E.R. Kunji. (2013). The substrate specificity of mitochondrial carriers: mutagenesis revisited. Mol. Membr. Biol. 30: 149-159.
Monné, M., L. Daddabbo, D. Gagneul, T. Obata, B. Hielscher, L. Palmieri, D.V. Miniero, A.R. Fernie, A.P.M. Weber, and F. Palmieri. (2018). Uncoupling proteins 1 and 2 (UCP1 and UCP2) from are mitochondrial transporters of aspartate, glutamate, and dicarboxylates. J. Biol. Chem. 293: 4213-4227.
Monteiro, B.S., L. Freire-Brito, D.F. Carrageta, P.F. Oliveira, and M.G. Alves. (2021). Mitochondrial Uncoupling Proteins (UCPs) as Key Modulators of ROS Homeostasis: A Crosstalk between Diabesity and Male Infertility? Antioxidants (Basel) 10:.
Moraes, T.F. and R.A. Reithmeier. (2012). Membrane transport metabolons. Biochim. Biophys. Acta. 1818: 2687-2706.
Mourokh, L. and J. Friedman. (2024). Mitochondria at the Nanoscale: Physics Meets Biology-What Does It Mean for Medicine? Int J Mol Sci 25:.
Mühlenhoff, U., J.A. Stadler, N. Richhardt, A. Seubert, T. Eickhorst, R.J. Schweyen, R. Lill, and G. Wiesenberger. (2003). A specific role of the yeast mitochondrial carriers Mrs3/4p in mitochondrial iron acquisition under iron-limiting conditions. J. Biol. Chem. 278: 40612-40620.
Naz, Z. and S.T. Moin. (2022). Investigation of the structural and dynamical properties of human uncoupling protein 2 through molecular dynamics simulations. J Mol Graph Model 114: 108203.
Norheim, K.B., S. Le Hellard, G. Nordmark, E. Harboe, L. Gøransson, J.G. Brun, M. Wahren-Herlenius, R. Jonsson, and R. Omdal. (2014). A possible genetic association with chronic fatigue in primary Sjögren's syndrome: a candidate gene study. Rheumatol Int 34: 191-197.
Nozawa, A., R. Fujimoto, H. Matsuoka, T. Tsuboi, and Y. Tozawa. (2011). Cell-free synthesis, reconstitution, and characterization of a mitochondrial dicarboxylate-tricarboxylate carrier of Plasmodium falciparum. Biochem. Biophys. Res. Commun. 414: 612-617.
Oflaz, F.E., Z. Koshenov, M. Hirtl, O.A. Bachkoenig, W.F. Graier, and B. Gottschalk. (2023). Synergy of uncoupling proteins (1 and 2) with mitochondrial Ca uptake machinery potentiate mitochondrial uncoupling. Cell Calcium 112: 102736.
Ohanele, C., J.N. Peoples, A. Karlstaedt, J.T. Geiger, A.D. Gayle, N. Ghazal, F. Sohani, M.E. Brown, M.E. Davis, G.A. Porter, Jr, V. Faundez, and J.Q. Kwong. (2024). The mitochondrial citrate carrier SLC25A1 regulates metabolic reprogramming and morphogenesis in the developing heart. Commun Biol 7: 1422.
Palmieri L., G. Agrimi, M.J. Runswick, I.M. Fearnley, F. Palmieri, J.E. Walker. (2001). Identification in Saccharomyces cerevisiae of two isoforms of a novel mitochondrial transporter for 2-oxoadipate and 2-oxoglutarate. J. Biol. Chem. 276: 1916-1922.
Palmieri, F. (2004). The mitochondrial transporter family (SLC25): physiological and pathological implications. Eur. J. Physiol. 447: 689-709.
Palmieri, F. and C.L. Pierri. (2010). Mitochondrial metabolite transport. Essays Biochem 47: 37-52.
Palmieri, F. and M. Monné. (2016). Discoveries, metabolic roles and diseases of mitochondrial carriers: A review. Biochim. Biophys. Acta. [Epub: Ahead of Print]
Palmieri, F. Diseases caused by defects of mitochondrial carriers: a review. Biochim. Biophys. Acta. 1777: 564-578.
Palmieri, F., B. Rieder, A. Ventrella, E. Blanco, P.T. Do, A. Nunes-Nesi, A.U. Trauth, G. Fiermonte, J. Tjaden, G. Agrimi, S. Kirchberger, E. Paradies, A.R. Fernie, and H.E. Neuhaus. (2009). Molecular identification and functional characterization of Arabidopsis thaliana mitochondrial and chloroplastic NAD+ carrier proteins. J. Biol. Chem. 284: 31249-31259.
Palmieri, F., G. Agrimi, E. Blanco, A. Castegna, M.A. Di Noia, V. Iacobazzi, F.M. Lasorsa, C.M. Marobbio, L. Palmieri, P. Scarcia, S. Todisco, A. Vozza, and J. Walker. (2006). Identification of mitochondrial carriers in Saccharomyces cerevisiae by transport assay of reconstituted recombinant proteins. Biochim. Biophys. Acta. 1757: 1249-1262.
Palmieri, L., A. Santoro, F. Carrari, E. Blanco, A. Nunes-Nesi, R. Arrigoni, F. Genchi, A.R. Fernie, and F. Palmieri. (2008). Identification and characterization of ADNT1, a novel mitochondrial adenine nucleotide transporter from arabidopsis. Plant Physiol. 148: 1797-1808.
Palmieri, L., A. Vozza, A. Hönlinger, K. Dietmeier, A. Palmisano, V. Zara, and F. Palmieri. (1999). The mitochondrial dicarboxylate carrier is essential for the growth of Saccharomyces cerevisiae on ethanol or acetate as the sole carbon source. Mol. Microbiol. 31: 569-577.
Palmieri, L., A. Vozza, G. Agrimi, V. De Marco, M. Runswick, F. Palmieri, and J. Walkers. (1999). Identification of the yeast mitochondrial transporter for oxaloacetate and sulfate. J. Biol. Chem. 274: 22184-22190.
Palmieri, L., B. Pardo, F.M. Lasorsa, A. del Arco, K. Kobayashi, M. Iijima, M.J. Runswick, J.E. Walker, T. Saheki, J. Satrustegui, and F. Palmieri. (2001). Citrin and aralar1 are Ca2+-stimulated aspartate/glutamate transporters in mitochondria. EMBO J. 18: 5060-5069.
Palmieri, L., F.M. Lasorsa, A. De Palma, F. Palmieri, M.J. Runswick, and J.E. Walker. (1997). Identification of the yeast ACR1 gene product as a succinate-fumarate transporter essential for growth on ethanol or acetate. FEBS Lett. 417: 114-118.
Palmieri, L., H. Rottensteiner, W. Girzalsky, P. Scarcia, F. Palmieri, and R. Erdmann. (2001). Identification and functional reconstitution of the yeast peroxisomal adenine nucleotide transporter. EMBO J. 18: 5049-5059.
Palmieri, L., N. Picault, R. Arrigoni, E. Besin, F. Palmieri, and M. Hodges. (2008). Molecular identification of three Arabidopsis thaliana mitochondrial dicarboxylate carrier isoforms: organ distribution, bacterial expression, reconstitution into liposomes and functional characterization. J. Biochem. 410: 621-629.
Palmieri, L., V. De Marco, V. Iacobazzi, F. Palmieri, M.J. Runswick, and J.E. Walker. (1997). Identification of the yeast ARG-11 gene as a mitochondrial ornithine carrier involved in arginine biosynthesis. FEBS Lett. 410: 447-451.
Pannier, E., A. Sekri, N. Roux, A. Vasiljevic, L. El Khattabi, N. Chatron, S. Grotto, D. Menzella, G. Grangé, F. Thébault, J. Massardier, C. Fourrage, L. Lohmann, V. Tsatsaris, A. Putoux, L. Boutaud, and T. Attié-Bitach. (2024). Prenatal diagnosis of SLC25A24 Fontaine progeroid syndrome: description of the fetal phenotype, genotype and detection of parental mosaicism. Birth Defects Res 116: e2380.
Paradkar, P.N., K.B. Zumbrennen, B.H. Paw, D.M. Ward, and J. Kaplan. (2009). Regulation of mitochondrial iron import through differential turnover of mitoferrin 1 and mitoferrin 2. Mol. Cell Biol. 29: 1007-1016.
Patil, S., O. Borisov, N. Scherer, C. Wirth, P. Schlosser, M. Wuttke, S. Ehret, L. Hannibal, K.U. Eckardt, C. Hunte, B. Neubauer, A. Köttgen, and M. Köttgen. (2024). The membrane transporter SLC25A48 enables transport of choline into human mitochondria. Kidney Int. [Epub: Ahead of Print]
Pebay-Peyroula, E., C. Dahout-Gonzalez, R. Kahn, V. Trézéguet, G.J.-M. Lauquin, and G. Brandolin. (2003). Structure of mitochondrial ADP/ATP carrier in complex with carboxyatractyloside. Nature 426: 39-44.
Pedersen, M.P., J.C. Wolters, R. de Boer, A.M. Krikken, and I.J. van der Klei. (2024). The Hansenula polymorpha mitochondrial carrier family protein Mir1 is dually localized at peroxisomes and mitochondria. Biochim. Biophys. Acta. Mol. Cell Res 1871: 119742.
Picault, N., L. Palmieri, I. Pisano, M. Hodges, and F. Palmieri. (2002). Identification of a novel transporter for dicarboxylates and tricarboxylates in plant mitochondria. Bacterial expression, reconstitution, functional characterization, and tissue distribution. J. Biol. Chem. 277: 24204-24211.
Poduri, A., E.L. Heinzen, V. Chitsazzadeh, F.M. Lasorsa, P.C. Elhosary, C.M. LaCoursiere, E. Martin, C.J. Yuskaitis, R.S. Hill, K.D. Atabay, B. Barry, J.N. Partlow, F.A. Bashiri, R.M. Zeidan, S.A. Elmalik, M.M. Kabiraj, S. Kothare, T. Stödberg, A. McTague, M.A. Kurian, I.E. Scheffer, A.J. Barkovich, F. Palmieri, M.A. Salih, and C.A. Walsh. (2013). SLC25A22 is a novel gene for migrating partial seizures in infancy. Ann Neurol 74: 873-882.
Porcelli, V., A. Vozza, V. Calcagnile, R. Gorgoglione, R. Arrigoni, F. Fontanesi, C.M.T. Marobbio, A. Castegna, F. Palmieri, and L. Palmieri. (2018). Molecular identification and functional characterization of a novel glutamate transporter in yeast and plant mitochondria. Biochim. Biophys. Acta. Bioenerg 1859: 1249-1258.
Porcelli, V., G. Fiermonte, A. Longo, and F. Palmieri. (2014). The human gene SLC25A29, of solute carrier family 25, encodes a mitochondrial transporter of basic amino acids. J. Biol. Chem. 289: 13374-13384.
Rada, P., P. Doležal, P.L. Jedelský, D. Bursac, A.J. Perry, M. Šedinová, K. Smíšková, M. Novotný, N.C. Beltrán, I. Hrdý, T. Lithgow, and J. Tachezy. (2011). The core components of organelle biogenesis and membrane transport in the hydrogenosomes of Trichomonas vaginalis. PLoS One 6: e24428.
Robinson, A., C. Overy, and E.R.S. Kunji. (2008). The mechanism of transport by mitochondrial carriers based on analysis of symmetry. PNAS 105: 17766-17771.
Robinson, A.J. and E.R. Kunji. (2006). Mitochondrial carriers in the cytoplasmic state have a common substrate binding site. Proc. Natl. Acad. Sci. USA 103: 2617-2622.
Robinson, A.J., E.R. Kunji, and A. Gross. (2012). Mitochondrial carrier homolog 2 (MTCH2): the recruitment and evolution of a mitochondrial carrier protein to a critical player in apoptosis. Exp Cell Res 318: 1316-1323.
Rochette, L., A. Meloux, M. Zeller, G. Malka, Y. Cottin, and C. Vergely. (2020). Mitochondrial SLC25 Carriers: Novel Targets for Cancer Therapy. Molecules 25:.
Rosenthal, E.A., J. Ranchalis, D.R. Crosslin, A. Burt, J.D. Brunzell, A.G. Motulsky, D.A. Nickerson, , E.M. Wijsman, and G.P. Jarvik. (2013). Joint linkage and association analysis with exome sequence data implicates SLC25A40 in hypertriglyceridemia. Am J Hum Genet 93: 1035-1045.
Rueda, C.B., I. Llorente-Folch, J. Traba, I. Amigo, P. Gonzalez-Sanchez, L. Contreras, I. Juaristi, P. Martinez-Valero, B. Pardo, A. Del Arco, and J. Satrustegui. (2016). Glutamate excitotoxicity and Ca2+-regulation of respiration: Role of the Ca2+ activated mitochondrial transporters (CaMCs). Biochim. Biophys. Acta. 1857: 1158-1166.
Rueda, C.B., J. Traba, I. Amigo, I. Llorente-Folch, P. González-Sánchez, B. Pardo, J.A. Esteban, A. del Arco, and J. Satrústegui. (2015). Mitochondrial ATP-Mg/Pi carrier SCaMC-3/Slc25a23 counteracts PARP-1-dependent fall in mitochondrial ATP caused by excitotoxic insults in neurons. J. Neurosci. 35: 3566-3581.
Ruprecht, J.J., A.M. Hellawell, M. Harding, P.G. Crichton, A.J. McCoy, and E.R. Kunji. (2014). Structures of yeast mitochondrial ADP/ATP carriers support a domain-based alternating-access transport mechanism. Proc. Natl. Acad. Sci. USA 111: E426-434.
Sanchis, D., C. Fleury, N. Chomiki, M. Goubern, Q. Huang, M. Neverova, F. Gregoire, J. Easlick, S. Raimbault, C. Levi-Meyrueis, B. Miroux, S. Collins, M. Seldin, D. Richard, C. Warden, F. Bouillaud, and D. Ricquier. (1998). BMCP1, a novel mitochondrial carrier with high expression in the central nervous system of humans and rodents, and respiration uncoupling activity in recombinant yeast. J. Biol. Chem. 273: 34611-34615.
Santos, H.J., Y. Hanadate, K. Imai, and T. Nozaki. (2019). An -Specific Mitosomal Membrane Protein with Potential Association to the Golgi Apparatus. Genes (Basel) 10:.
Saraste, M. and J.E. Walker. (1982). Internal sequence repeats and the path of polypeptide in mitochondrial ADP/ATP translocase. FEBS Lett. 144: 250-254.
Sartori, M.R., C.D.C. Navarro, R.F. Castilho, and A.E. Vercesi. (2022). Enhanced resistance to Ca2+-induced mitochondrial permeability transition in the long-lived red-footed tortoise Chelonoidis carbonaria. J Exp Biol 225:.
Schroers, A., A. Burkovski, H. Wohlrab, and R. Krämer. (1998). The phosphate carrier from yeast mitochondria: dimerization is a prerequisite for function. J. Biol. Chem. 273: 14269-14276.
Sekoguchi, E., N. Sato, A. Yasui, S. Fukada, Y. Nimura, H. Aburatani, K. Ikeda, and A. Matsuura. (2003). A novel mitochondrial carnitine-acylcarnitine translocase induced by partial hepatectomy and fasting. J. Biol. Chem. 278: 38796-38802.
Shaw, G.C., J.J. Cope, L. Li, K. Corson, C. Hersey, G.E. Ackermann, B. Gwynn, A.J. Lambert, R.A. Wingert, D. Traver, N.S. Trede, B.A. Barut, Y. Zhou, E. Minet, A. Donovan, A. Brownlie, R. Balzan, M.J. Weiss, L.L. Peters, J. Kaplan, L.I. Zon, and B.H. Paw. (2006). Mitoferrin is essential for erythroid iron assimilation. Nature 440: 96-100.
Škulj, S., Z. Brkljača, J. Kreiter, E.E. Pohl, and M. Vazdar. (2021). Molecular Dynamics Simulations of Mitochondrial Uncoupling Protein 2. Int J Mol Sci 22:.
Sounier, R., G. Bellot, and J.J. Chou. (2015). Mapping conformational heterogeneity of mitochondrial nucleotide transporter in uninhibited States. Angew Chem Int Ed Engl 54: 2436-2441.
Sponder, G., S. Svidová, M.B. Khan, M. Kolisek, R.J. Schweyen, O. Carugo, and K. Djinović-Carugo. (2013). The G-M-N motif determines ion selectivity in the yeast magnesium channel Mrs2p. Metallomics 5: 745-752.
Sučec, I., Y. Wang, O. Dakhlaoui, K. Weinhäupl, T. Jores, D. Costa, A. Hessel, M. Brennich, D. Rapaport, K. Lindorff-Larsen, B. Bersch, and P. Schanda. (2020). Structural basis of client specificity in mitochondrial membrane-protein chaperones. Sci Adv 6:.
Sullivan, T.D., L.I. Strelow, C.A. Illingworth, R.L. Phillips, and O.E. Nelson, Jr. (1991). Analysis of maize brittle-1 alleles and a defective suppressor-mutator-induced mutable allele. Plant Cell 3: 1337-1348.
Sweetlove L.J., A. Lytovchenko, M. Morgan, A. Nunes-Nesi, N.L. Taylor, C.J. Baxter, I. Eickmeier, A.R. Fernie. (2006). Mitochondrial uncoupling protein is required for efficient photosynthesis. Proc. Natl. Acad. Sci. U.S.A. 103: 19587-19592.
Syfrig, J., K. Mann, and M. Paulsson. (1991). An abundant chick gizzard integrin is the avian alpha 1 beta 1 integrin heterodimer and functions as a divalent cation-dependent collagen IV receptor. Exp Cell Res 194: 165-173.
Thuswaldner, S., J.O. Lagerstedt, M. Rojas-Stütz, K. Bouhidel, C. Der, N. Leborgne-Castel, A. Mishra, F. Marty, B. Schoefs, I. Adamska, B.L. Persson, and C. Spetea. (2007). Identification, expression, and functional analyses of a thylakoid ATP/ADP carrier from Arabidopsis. J. Biol. Chem. 282: 8848-8859.
Tinklenberg, J.A., R.A. Slick, J. Sutton, L. Zhang, H. Meng, M.J. Beatka, M.V. Avond, M.J. Prom, E. Ott, F. Montanaro, J. Heisner, R. Toro, E.C. Hardeman, A.M. Geurts, D. Stowe, R.B. Hill, and M.W. Lawlor. (2023). Different Mouse Models of Nemaline Myopathy Harboring Acta1 Mutations Display Differing Abnormalities Related to Mitochondrial Biology. Am J Pathol. [Epub: Ahead of Print]
Titus, S.A. and R.G. Moran. (2001). Retrovirally mediated complementation of the glyB phenotype. Cloning of a human gene encoding the carrier for entry of folates into mitochondria. J. Biol. Chem. 275: 36811-36817.
Tjaden, J., I. Haferkamp, B. Boxma, A.G.M. Tielens, M. Huynen, and J.H.P. Hackstein. (2004). A divergent ADP/ATP carrier in the hydrogenosomes of Trichomonas gallinae argues for an independent origin of these organelles. Mol. Microbiol. 51: 1439-1446.
Todisco, S., G. Agrimi, A. Castegna, and F. Palmieri. (2006). Identification of the mitochondrial NAD+ transporter in Saccharomyces cerevisiae. J. Biol. Chem. 281: 1524-1531.
Todisco, S., M.A. Di Noia, A. Castegna, F.M. Lasorsa, E. Paradies, and F. Palmieri. (2014). The Saccharomyces cerevisiae gene YPR011c encodes a mitochondrial transporter of adenosine 5''-phosphosulfate and 3''-phospho-adenosine 5''-phosphosulfate. Biochim. Biophys. Acta. 1837: 326-334.
Toka, I., S. Planchais, C. Cabassa, A.M. Justin, D. De Vos, L. Richard, A. Savouré, and P. Carol. (2010). Mutations in the hyperosmotic stress-responsive mitochondrial BASIC AMINO ACID CARRIER2 enhance proline accumulation in Arabidopsis. Plant Physiol. 152: 1851-1862.
Tomás, P., J. Jiménez-Jiménez, P. Zaragoza, V. Vuligonda, R.A. Chandraratna, and E. Rial. (2004). Activation by retinoids of the uncoupling protein UCP1. Biochim. Biophys. Acta. 1658: 157-164.
Tonazzi A. and Indiveri C. (2011). Effects of heavy metal cations on the mitochondrial ornithine/citrulline transporter reconstituted in liposomes. Biometals. 24(6):1205-15.
Traba, J., E.M. Froschauer, G. Wiesenberger, J. Satrústegui, and A. Del Arco. (2008). Yeast mitochondria import ATP through the calcium-dependent ATP-Mg/Pi carrier Sal1p, and are ATP consumers during aerobic growth in glucose. Mol. Microbiol. 69: 570-585.
Tsai, M.M., J.C. Chang, H.Y. Lu, S.S. Gau, Y.H. Chien, W.L. Hwu, Y.H. Ni, H.L. Chen, and N.C. Lee. (2024). Long-term follow-up of neurocognitive function in patients with citrin deficiency and cholestasis. Clin Exp Pediatr. [Epub: Ahead of Print]
Tzagoloff, A., J. Jang, D.M. Glerum, and M. Wu. (1996). FLX1 codes for a carrier protein involved in maintaining a proper balance of flavin nucleotides in yeast mitochondria. J. Biol. Chem. 271: 7392-7397.
Valente, C., P. Pasqualim, T. Jacomasso, J.B. Maurer, E.M. Souza, G.R. Martinez, M.E. Rocha, E.G. Carnieri, and S.M. Cadena. (2012). The involvement of PUMP from mitochondria of Araucaria angustifolia embryogenic cells in response to cold stress. Plant Sci 197: 84-91.
van der Giezen, M., D.J. Slotboom, D.S. Horner, P.L. Dyal, M. Harding, G.-P. Xue, T.M. Embley, and E.R.S. Kunji. (2002). Conserved properties of hydrogenosomal and mitochondrial ADP/ATP carriers: a common origin for both organelles. EMBO J. 21: 572-579.
Visser, W.F., C.W. van Roermund, H.R. Waterham, and R.J. Wanders. (2002). Identification of human PMP34 as a peroxisomal ATP transporter. Biochem. Biophys. Res. Commun. 299: 494-497.
Vozza, A., E. Blanco, L. Palmieri, and F. Palmieri. (2004). Identification of the mitochondrial GTP/GDP transporter in Saccharomyces cerevisiae. J. Biol. Chem. 279: 20850-20857.
Vozza, A., F. De Leonardis, E. Paradies, A. De Grassi, C.L. Pierri, G. Parisi, C.M. Marobbio, F.M. Lasorsa, L. Muto, L. Capobianco, V. Dolce, S. Raho, and G. Fiermonte. (2016). Biochemical characterization of a new mitochondrial transporter of dephosphocoenzyme A in Drosophila melanogaster. Biochim. Biophys. Acta. [Epub: Ahead of Print]
Waldeck-Weiermair, M., C. Jean-Quartier, R. Rost, M.J. Khan, N. Vishnu, A.I. Bondarenko, H. Imamura, R. Malli, and W.F. Graier. (2011). Leucine zipper EF hand-containing transmembrane protein 1 (Letm1) and uncoupling proteins 2 and 3 (UCP2/3) contribute to two distinct mitochondrial Ca2+ uptake pathways. J. Biol. Chem. 286: 28444-28455.
Walker, J.E. (2024). My path to citrin deficiency. J Inherit Metab Dis. [Epub: Ahead of Print]
Walker, J.E. and M.J. Runswick. (1993). The mitochondrial transport protein superfamily. J. Bioenerg. Biomemb. 25: 435-446.
Wang, Y.J., F.I. Khan, Q. Xu, and D.Q. Wei. (2016). Recent Studies of Mitochondrial SLC25: Integration of experimental and computational approaches. Curr. Protein. Pept. Sci. [Epub: Ahead of Print]
Wen, X., Y. Song, M. Zhang, Y. Kang, D. Chen, H. Ma, F. Nan, Y. Duan, and J. Li. (2024). Polyphenol Compound 18a Modulates UCP1-Dependent Thermogenesis to Counteract Obesity. Biomolecules 14:.
Williams, B.A., I. Haferkamp, and P.J. Keeling. (2008). An ADP/ATP-specific mitochondrial carrier protein in the microsporidian Antonospora locustae. J. Mol. Biol. 375(5):1249-1257.
Wohlrab, H., S. Signoretti, L.E. Rameh, D.K. DeConti, and S.H. Hansen. (2022). Mitochondrial transporter expression patterns distinguish tumor from normal tissue and identify cancer subtypes with different survival and metabolism. Sci Rep 12: 17035.
Wunderlich, J. (2022). Updated List of Transport Proteins in. Front Cell Infect Microbiol 12: 926541.
Xiao, T., V.P. Shakya, and A.L. Hughes. (2021). ER targeting of non-imported mitochondrial carrier proteins is dependent on the GET pathway. Life Sci Alliance 4:.
Xu, X., Y. Shi, X. Wu, P. Gambetti, D. Sui, and M.Z. Cui. (1999). Identification of a novel PSD-95/Dlg/ZO-1 (PDZ)-like protein interacting with the C terminus of presenilin-1. J. Biol. Chem. 274: 32543-32546.
Xu, X., Y.C. Shi, W. Gao, G. Mao, G. Zhao, S. Agrawal, G.M. Chisolm, D. Sui, and M.Z. Cui. (2002). The novel presenilin-1-associated protein is a proapoptotic mitochondrial protein. J. Biol. Chem. 277: 48913-48922.
Xu, Y., D.A. Kakhniashvili, D.A. Gremse, D.O. Wood, J.A. Mayor, D.E. Walters, and R.S. Kaplan. (2000). The yeast mitochondrial citrate transport protein. J. Biol. Chem. 275: 7117-7124.
Xue, Y., H. Liu, X.X. Yang, L. Pang, J. Liu, K.T.P. Ng, O.W.H. Yeung, Y.F. Lam, W.Y. Zhang, C.M. Lo, and K. Man. (2021). Inhibition of Carnitine Palmitoyltransferase 1A Aggravates Fatty Liver Graft Injury via Promoting Mitochondrial Permeability Transition. Transplantation 105: 550-560.
Yang, Q., S. Brüschweiler, and J.J. Chou. (2014). A self-sequestered calmodulin-like Ca²⁺ sensor of mitochondrial SCaMC carrier and its implication to Ca²⁺-dependent ATP-Mg/P(i) transport. Structure 22: 209-217.
Yasukawa, K., D. Kinoshita, K. Yaku, T. Nakagawa, and T. Koshiba. (2020). The microRNAs miR-302b and miR-372 regulate mitochondrial metabolism via the SLC25A12 transporter, which controls MAVS-mediated antiviral innate immunity. J. Biol. Chem. 295: 444-457.
Yin, C., R. Qin, Z. Ma, F. Li, J. Liu, H. Liu, G. Shu, H. Xiong, and Q. Jiang. (2024). Oxaloacetic acid induces muscle energy substrate depletion and fatigue by JNK-mediated mitochondrial uncoupling. FASEB J. 38: e23373.
Zallot, R., G. Agrimi, C. Lerma-Ortiz, H.J. Teresinski, O. Frelin, K.W. Ellens, A. Castegna, A. Russo, V. de Crécy-Lagard, R.T. Mullen, F. Palmieri, and A.D. Hanson. (2013). Identification of mitochondrial coenzyme a transporters from maize and Arabidopsis. Plant Physiol. 162: 581-588.
Zara, V., A. Ferramosca, L. Capobianco, K.M. Baltz, O. Randel, J. Rassow, F. Palmieri, and P. Papatheodorou. (2007). Biogenesis of yeast dicarboxylate carrier: the carrier signature facilitates translocation across the mitochondrial outer membrane. J. Cell. Sci. 120: 4099-4106.
Zhang, J., L. Pan, Q. Zhang, Y. Zhao, W. Wang, N. Lin, S. Zhang, and Q. Wu. (2023). MFN2 deficiency affects calcium homeostasis in lung adenocarcinoma cells via downregulation of UCP4. FEBS Open Bio 13: 1107-1124.
Zhang, N., X. Jia, S. Fan, B. Wu, S. Wang, and B. OuYang. (2022). NMR Characterization of Long-Chain Fatty Acylcarnitine Binding to the Mitochondrial Carnitine/Acylcarnitine Carrier. Int J Mol Sci 23:.
Zhao, J.H., Y.C. Chen, Z.Y. Hua, T.R. Liu, Y.Y. Zhao, L.Q. Huang, and Y. Yuan. (2023). [Cloning and gene function of dicarboxylate-tricarboxylate carrier protein in Gastrodia elata]. Zhongguo Zhong Yao Za Zhi 48: 3140-3148.
Zhao, L., S. Wang, Q. Zhu, B. Wu, Z. Liu, B. OuYang, and J.J. Chou. (2017). Specific Interaction of the Human Mitochondrial Uncoupling Protein 1 with Free Long-Chain Fatty Acid. Structure 25: 1371-1379.e3.
Zhu, L., H. Xie, Q. Liu, F. Ma, and H. Wu. (2021). Klotho inhibits H O -induced oxidative stress and apoptosis in periodontal ligament stem cells by regulating UCP2 expression. Clin Exp Pharmacol Physiol 48: 1412-1420.